# SETD1B
Organism: Homo sapiens
Identifier: Q9UPS6
Protein name: Histone-lysine N-methyltransferase SETD1B

Regulation collected from pathway and interaction resources:
1. AR (Androgen receptor) regulates transcription of SETD1B [HTRIdb; PMID 20610535]
2. FOXP3 (Forkhead box protein P3) regulates transcription of SETD1B [HTRIdb; PMID 20554955]
3. STAT6 (Signal transducer and activator of transcription 6) regulates transcription of SETD1B [PAZAR; PMID 21828071]
4. ZNF263 (Zinc finger protein 263) regulates transcription of SETD1B [ENCODE-proximal, HOCOMOCO, JASPAR, PAZAR, DoRothEA confidence C; PMID 19887448]
5. Binding partners, no direction known: CXXC1 [HINT, SPIKE; PMID 26496610, 33961781, 18680430]; WDR5 [ELM, HINT, Lit-BM-17; PMID 22266653, 22665483, 26496610, 33961781, 17355966, 26186194, 27705803]

Intercellular roles and location: intracellular, receptor